MNXR123939: TRANS-RXN-202.ce

Reaction: PMF [side 1] + caffeine [side 1] = PMF [side 2] + caffeine [side 2]
Mass and charge balanced. Transport between compartments.
Compounds:
- PMF (MNXM01; mnx:PMF), H, charge 1, SMILES [H+]
- caffeine (MNXM680; chebi:27732), C8H10N4O2, charge 0, SMILES CN1C=NC2=C1C(=O)N(C)C(=O)N2C

The same reaction in each source database:
- MetaCyc TRANS-RXN-202: caffeine [outside] + H+ [outside] => caffeine [inside] + H+ [inside]
- ModelSEED rxn27357 (TRANS-RXN-202.ce): H+ [outside] + Caffeine [outside] = H+ [inside] + Caffeine [inside]
